RHEA:12580: tauropine dehydrogenase

Enzyme classification: EC 1.5.1.23, tauropine dehydrogenase
Equation: tauropine + NAD(+) + H2O = taurine + pyruvate + NADH + H(+)
Left side:
- tauropine [tauropinate(1−)]: CHEBI:57779; formula C5H10NO5S, charge -1; SMILES C[C@@H]([NH2+]CCS(=O)(=O)[O-])C(=O)[O-]
- NAD(+) [NAD(1−)]: CHEBI:57540; formula C21H26N7O14P2, charge -1; SMILES NC(=O)c1ccc[n+]([C@@H]2O[C@H](COP(=O)([O-])OP(=O)([O-])OC[C@H]3O[C@@H](n4cnc5c(N)ncnc54)[C@H](O)[C@@H]3O)[C@@H](O)[C@H]2O)c1
- H2O [water]: CHEBI:15377; formula H2O, charge 0; SMILES O
Right side:
- taurine [taurine zwitterion]: CHEBI:507393; formula C2H7NO3S, charge 0; SMILES [NH3+]CCS(=O)(=O)[O-]
- pyruvate: CHEBI:15361; formula C3H3O3, charge -1; SMILES CC(=O)C(=O)[O-]
- NADH [NADH(2−)]: CHEBI:57945; formula C21H27N7O14P2, charge -2; SMILES NC(=O)C1=CN([C@@H]2O[C@H](COP(=O)([O-])OP(=O)([O-])OC[C@H]3O[C@@H](n4cnc5c(N)ncnc54)[C@H](O)[C@@H]3O)[C@@H](O)[C@H]2O)C=CC1
- H(+) [hydron]: CHEBI:15378; formula H, charge 1; SMILES [H+]
Reaction SMILES (left to right): C[C@@H]([NH2+]CCS(=O)(=O)[O-])C(=O)[O-].NC(=O)C1=CC=C[N+]([C@@H]2O[C@H](COP(=O)([O-])OP(=O)([O-])OC[C@H]3O[C@@H](N4C=NC5=C4N=CN=C5N)[C@H](O)[C@@H]3O)[C@@H](O)[C@H]2O)=C1.[H]O[H]>>[NH3+]CCS(=O)(=O)[O-].CC(=O)C(=O)[O-].NC(=O)C1=CN([C@@H]2O[C@H](COP(=O)([O-])OP(=O)([O-])OC[C@H]3O[C@@H](N4C=NC5=C4N=CN=C5N)[C@H](O)[C@@H]3O)[C@@H](O)[C@H]2O)C=CC1.[H+]
Status: approved, chemically balanced.
Gene Ontology function: GO:0050325 tauropine dehydrogenase activity
Cross-references: MetaCyc TAUROPINE-DEHYDROGENASE-RXN; KEGG R01683

Enzymes curated in Swiss-Prot (1 proteins, 1 organisms):
- Arabella iricolor (Opal worm): tadh, Tauropine dehydrogenase (Q8T882; experimental; PMID:8840516)

Literature: PMID:15694596, PMID:8840516, PMID:3769931
